A human gene variant entry

Variations
- mutations; OmimVar: 164860

Networks
- Calcium signaling (nt06528)

Diseases
- Deafness, autosomal recessive (H00605)

This variant is MET mutation.
KEGG variant 4233v5, Homo sapiens
Type: Loss of function
Gene: MET  MET proto-oncogene, receptor tyrosine kinase

References
- Mujtaba G et al. A mutation of MET, encoding hepatocyte growth factor receptor, is associated with human DFNB97 hearing loss. J Med Genet 52:548-52 (2015) doi:10.1136/jmedgenet-2015-103023
